# 2'-deoxynucleoside 5'-phosphate N-hydrolase
KEGG ortholog K22928
Symbol: DNPH1
EC: 3.2.2.-

## Functional classification
- KEGG Orthology (KO) > Not Included in Pathway or Brite > Unclassified: metabolism > Enzymes with EC numbers

## Genes in model organisms
- Homo sapiens (human): DNPH1
- Mus musculus (house mouse): Dnph1
- Rattus norvegicus (rat): Dnph1
- Danio rerio (zebrafish): dnph1

## References
- Amiable C et al. N (6)-substituted AMPs inhibit mammalian deoxynucleotide N-hydrolase DNPH1. PLoS One 8:e80755 (2013) PMID:24260472
